Putrescine Dihydrochloride (cpd30650) in ModelSEED biochemistry

Synonyms: 1,4-butanediamine dihydrochloride; 1,4-diaminobutane dihydrochloride; tetramethylenediamine dihydrochloride

MetaCyc CPD-22909

Formed in:
- Putrescine Dihydrochloride [inside] <=> Putrescine Dihydrochloride [outside] (rxn39224)